NADH-ubiquinone oxidoreductase chain 5 (gene ND5, UniProt Q6JTD5, BMDBP00316)

Organism: Bos taurus
Type: enzyme
General function: Energy production and conversion
Specific function: Core subunit of the mitochondrial membrane respiratory chain NADH dehydrogenase (Complex I) that is believed to belong to the minimal assembly required for catalysis. Complex I functions in the transfer of electrons from NADH to the respiratory chain. The immediate electron acceptor for the enzyme is believed to be ubiquinone.

Associated metabolites:
Ubiquinol; QH2; NADH; Ubiquinone; Ubiquinol-6